Organism: Homo sapiens
Category: Drug Action

Compounds and other labels in the diagram
Desoximetasone

Pathway: Desoximetasone Drug Metabolism Action Pathway (SMP0142996)